EC 5.3.3.3: vinylacetyl-CoA DELTA-isomerase (BRENDA)
Reaction: vinylacetyl-CoA = (E)-but-2-enoyl-CoA
Class: vinylacetyl-CoA DELTA-isomerase
KEGG pathways: Butanoate metabolism

Pramanik, A.; Schulz, H. Multienzyme complexes of fatty acid oxidation from Escherichia coli K-12 and from a mutant with a defective L-3-hydroxyacyl coenzyme A dehydrogenase (1983), Biochim. Biophys. Acta, 750, 41-46.
Organisms: Escherichia coli, Escherichia coli B / ATCC 11303
Protein: strain fad B64 [Escherichia coli]
Substrates and products: cis-3-octenoyl-CoA -> ? [Escherichia coli, Escherichia coli B / ATCC 11303]
Specific activity: 2.6 µmol/min/mg (strain K-12YMel, substrate cis-3-octenoyl-CoA) [Escherichia coli]; 7.5 µmol/min/mg (strain fad B64, substrate cis-3-octenoyl-CoA) [Escherichia coli]

Imamura, S.; Ueda, S.; Mizugaki, M.; Kawaguchi, A. Purification of the multienzyme complex for fatty acid oxidation from Pseudomonas fragi and reconstitution of the fatty acid oxidation system (1990), J. Biochem., 107, 184-189.
Organisms: Pseudomonas fragi
Substrates and products: cis-3-octenoyl-CoA -> ?
Specific activity: 9.8 µmol/min/mg (substrate cis-3-octenoyl-CoA)
Subunits: oligomer (fatty acid oxidation complex consisting of EC 4.2.1.17, EC 1.1.1.35, EC 2.3.1.16, EC 5.1.2.3, EC 5.3.3.3, SDS-PAGE)
Molecular weight: 240000 Da (fatty acid oxidation complex consisting of EC 4.2.1.17, EC 1.1.1.35, EC 2.3.1.16, EC 5.1.2.3, EC 5.3.3.3, gel filtration)
Purification: fatty acid oxidation complex consisting of EC 4.2.1.17, EC 1.1.1.35, EC 2.3.1.16, EC 5.1.2.3, EC 5.3.3.3

Rilling, H.C.; Coon, M.J. The enzymatic isomerization of beta-methylvinylacetyl coenzyme A and the specificity of a bacterial coenzyme A carboxylase (1960), J. Biol. Chem., 235, 3087-3092.
Organisms: Bos taurus, Gallus gallus, Pseudomonas sp., Sus scrofa
Substrates and products: 3-Hexenoyl-CoA -> ? [Bos taurus]; Beta-Methylvinylacetyl-CoA -> Beta-Methylvinylacetyl-CoA (ir) [Bos taurus]; not 4-pentenoyl-CoA, beta-methylvinylacetate, beta-vinylacetyl ethyl ester, 5-androstan-3,17-dione, 5-cholestenone, 5-pregnene-3,20-dione [Bos taurus]; Vinylacetyl pantetheine -> ? [Bos taurus]; vinylacetyl-CoA <=> (E)-but-2-enoyl-CoA [Bos taurus]
Cofactors: no cofactor [Bos taurus]
Metals and ions: not influenced by Na+ or K+ [Bos taurus]
Inhibitors (-): beta-methylcrotonyl-CoA [Bos taurus]; not inhibited by iodoacetate [Bos taurus]; N-ethylmaleimide [Bos taurus]; p-chloromercuribenzoate [Bos taurus]
KM: 0.05 mM for vinylacetyl-CoA (beta-methylvinylacetyl-CoA) [Bos taurus]
Specific activity: 32 µmol/min/mg (substrate beta-vinylacetyl-CoA) [Bos taurus]
Source tissue: heart [Sus scrofa]; kidney [Sus scrofa]; liver [Gallus gallus, Bos taurus]
pH optimum: 8-9 [Bos taurus]
Storage: frozen or at 5°C, stable for months [Bos taurus]

Schleicher, E.; Simon, H. On the mechanism and some properties of vinylacetyl-CoA DELTA-isomerase of Clostridium kluyveri (1976), Hoppe-Seyler's Z. Physiol. Chem., 357, 535-541.
Organisms: Clostridium kluyveri
Reaction and mechanism: vinylacetyl-CoA = (E)-but-2-enoyl-CoA (mechanism)
Substrates and products: 2-butenoyl N-acetylcysteamine -> ?; vinylacetyl N-acetylcysteamine -> ?
Inhibitors (-): 3-butynoyl N-acetylcysteamine

Binstock, J.F.; Schulz, H. Fatty acid oxidation complex from Escherichia coli (1981), Methods Enzymol., 71, 403-411.
Organisms: Escherichia coli, Escherichia coli B / ATCC 11303
Purification: fatty acid oxidation complex consisting of EC 4.2.1.17, EC 1.1.1.35, EC 2.3.1.16, EC 5.1.2.3, EC 5.3.3.3 [Escherichia coli]

Puoilly, N.; Mitchell, C.G. The enzymes of beta-oxidation in Rhodococcus ruber (1994), Biochem. Soc. Trans., 22, 223S.
Organisms: Rhodococcus ruber

Scherf, U.; S๖hling, B.; Gottschalk, G.; Linder, D.; Buckel, W. Succinate-ethanol fermentation in Clostridium kluyveri: purification, characterisation of 4-hydroxybutyryl-CoA dehydratase/vinylacetyl-CoA DELTA3-DELTA2-isomerase (1994), Arch. Microbiol., 161, 239-245.
Organisms: Clostridium kluyveri
Cofactors: FAD (2 mol per mol of enzyme, bifunctional enzyme possessing 4-hydroxybutyryl-CoA dehydratase and vinylacetyl DELTA-isomerase activity)
Metals and ions: Fe-S (0.8 mol Fe and 10.8 mol S per mol of enzyme, iron-sulfur protein, bifunctional enzyme possessing 4-hydroxybutyryl-CoA dehydratase and vinylacetyl DELTA-isomerase activity)
Subunits: tetramer (4 * 59000, bifunctional enzyme possessing 4-hydroxybutyryl-CoA dehydratase and vinylacetyl DELTA-isomerase activity, SDS-PAGE)
Molecular weight: 59000 Da (4 * 59000, bifunctional enzyme possessing 4-hydroxybutyryl-CoA dehydratase and vinylacetyl DELTA-isomerase activity, SDS-PAGE); 237000 Da (bifunctional enzyme possessing 4-hydroxybutyryl-CoA dehydratase and vinylacetyl DELTA-isomerase activity, gel filtration)
Oxidation stability: oxygen irreversibly inactivates
Purification: bifunctional enzyme possessing 4-hydroxybutyryl-CoA dehydratase and vinylacetyl DELTA-isomerase activity

Scherf, U.; Buckel, W. Purification and properties of an iron-sulfur and FAD-containing 4-hydroxybutyryl-CoA dehydratase/vinylacetyl-CoA DELTA3-DELTA2-isomerase from Clostridium aminobutyricum (1993), Eur. J. Biochem., 215, 421-429.
Organisms: Clostridium aminobutyricum
Protein: YMR099C (Q03161)
Cofactors: FAD (2 mol per mol of enzyme, bifunctional enzyme possessing 4-hydroxybutyryl-CoA dehydratase and vinylacetyl DELTA-isomerase activity)
Metals and ions: Fe-S (16 mol Fe and 14 mol S per mol of enzyme, iron-sulfur protein, bifunctional enzyme possessing 4-hydroxybutyryl-CoA dehydratase and vinylacetyl DELTA-isomerase activity); no activation by Fe2+, Mn2+, Co2+, Ni2+, Ca2+, Mg2+, Zn2+
Inhibitors (-): Cu2+; not inhibited by Fe2+, Mn2+, Co2+, Ni2+, Ca2+, Mg2+, Zn2+
Subunits: tetramer (4 * 56000, bifunctional enzyme possessing 4-hydroxybutyryl-CoA dehydratase and vinylacetyl DELTA-isomerase activity, SDS-PAGE)
Molecular weight: 56000 Da (4 * 56000, bifunctional enzyme possessing 4-hydroxybutyryl-CoA dehydratase and vinylacetyl DELTA-isomerase activity, SDS-PAGE); 232000 Da (bifunctional enzyme possessing 4-hydroxybutyryl-CoA dehydratase and vinylacetyl DELTA-isomerase activity, gel filtration)
Oxidation stability: oxygen irreversibly inactivates
Purification: bifunctional enzyme possessing 4-hydroxybutyryl-CoA dehydratase and vinylacetyl DELTA-isomerase activity

Yamamoto, K.; Völkl, A.; Fahimi, H.D. Investigation of peroxisomal lipid beta-oxidation enzymes in guinea pig liver peroxisomes by immunoblotting and immunocytochemistry (1992), J. Histochem. Cytochem., 40, 1909-1918.
Organisms: Cavia porcellus
Protein: i.e. Cavia porcellus, component of the beta-oxidation enzyme complex
Localisation: peroxisome
Source tissue: liver